EC 1.7.2.2: nitrite reductase (cytochrome; ammonia-forming) (BRENDA) (part 1 of 3)
Synonyms: ammonia-forming cytochrome c nitrite reductase, ccNiR, cNiR, cytochrome c NiR, cytochrome c nitrite reductase, cytochrome c nitrite reductase complex, hexaheme c-type cytochrome, multihaem c NiR, multiheme nitrite reductase, NiR, NiR cytochrome c552, NrfA, NrfA2NrfH complex, NrfHA, octahaem cytochrome c nitrite reductase, TvNiR, WS0969
KEGG pathways: Microbial metabolism in diverse environments; Nitrogen metabolism
BRENDA pathways: nitrate assimilation
MetaCyc pathways: formate to nitrite electron transfer; nitrate reduction IV (dissimilatory)

Protein in Escherichia coli: studied in [Bamford 2002, Gwyer 2004a, Gwyer 2004b, Poock 2002, Burlat 2005, Gwyer 2006, van Wonderen 2008]; nrfA (P0ABK9) (gene nrfA) [Clarke 2008a]; nrfA (P0ABK9) [Clarke 2008b, Lockwood 2015]
Natural substrates and products in Escherichia coli: nitrite + 6 ferrocytochrome c + 7 H+ -> NH3 + 2 H2O + 6 ferricytochrome c [Poock 2002]; NO + 5 ferrocytochrome c + 5 H+ -> NH3 + H2O + 5 ferricytochrome c (important role for the enzyme in nitric oxide management in oxygen-limited environments. Nitric oxide is a key element in host defense against invasive pathogens) [Poock 2002]; nitrite + ferrocytochrome c + H+ -> NH3 + H2O + ferricytochrome c [Clarke 2008a]; NrfA from Escherichia coli has a well established role in the respiratory reduction of nitrite to ammonium, it might also participate in NO radical detoxification, detoxifying exogenously generated NO radical encountered during invasion of a human host, overview [van Wonderen 2008]; nitrite + ferrocytochrome c + H+ -> NH3 + H2O + ferricytochrome c (the periplasmic cytochrome c nitrite reductase, Nrf, system of Escherichia coli utilizes nitrite as a respiratory electron acceptor by reducing it to ammonium. NO is a proposed intermediate in this six-electron reduction and NrfA can use exogenous NO as a substrate) [Clarke 2008b]
Substrates and products in Escherichia coli: hydroxylamine + ferrocytochrome c -> ? + ferricytochrome c [Gwyer 2004b]; nitrite + ferrocytochrome c + 6 H+ -> NH3 + ferricytochrome c + 2 H2O [Gwyer 2004b]; NO + 5 ferrocytochrome c + 5 H+ -> NH3 + H2O + 5 ferricytochrome c [Poock 2002]; hydroxylammonium + ferrocytochrome c -> NH3 + ferricytochrome c + H2O [Burlat 2005]; nitric oxide + ferrocytochrome c -> NH3 + ferricytochrome c + H2O [Burlat 2005]; nitrite + ferrocytochrome c -> NH3 + ferricytochrome c + H2O [Burlat 2005, Gwyer 2006]; the NrfA active site consists of a hexacoordinate high-spin heme with a lysine ligand on the proximal side and water/hydroxide or substrate on the distal side. There are four further highly conserved active site residues including a Q263 positioned near the heme iron for which the side chain, unusually, coordinates a conserved, essential calcium ion, overview. Important function of the Q263-calcium ion pair increasing substrate affinity through its role in supporting a network of hydrogen bonded water molecules stabilizing the active site heme distal ligand, active site structures of native and Q263 mutant NrfA enzymes, overview [Clarke 2008a]; nitrite + reduced methyl viologen -> NH3 + H2O + oxidized methyl viologen [Clarke 2008a, van Wonderen 2008, Clarke 2008b, Lockwood 2015]; hydroxylamine + reduced methyl viologen -> ? (low activity) [van Wonderen 2008]; the enzyme shows a common site for reduction of all three substrates as axial ligands to the lysine-coordinated NrfA heme rather than nonspecific NO radical reduction at one of the four His-His coordinated hemes also present in each NrfA subunit. NO radical reduction is initiated at similar potentials to NrfA-catalyzed reduction of nitrite and hydroxylamine [van Wonderen 2008]; NO radical + reduced methyl viologen -> ? [van Wonderen 2008]; nitrite + ferrocytochrome c + H+ -> NH3 + H2O + ferricytochrome c [Clarke 2008b]; hydroxylamine + reduced benzyl viologen -> ? + oxidized benzyl viologen [Lockwood 2015]
Cofactors in Escherichia coli: heme (crystal structure of penta-heme NrfA. Four of the NrfA hemes have bis-histidine axial heme-Fe ligation. The catalytic heme-Fe (heme 1) has a lysine distal ligand and an oxygen atom proximal ligand) [Bamford 2002]; heme (10 heme centres range in reduction potential from -30 to 320 mV. The heme oxidation state has a profound effect on the interactions with substrate molecules, nitrite and hydroxylamine) [Gwyer 2004b]; heme [Burlat 2005, Clarke 2008a, van Wonderen 2008]; methyl viologen (used as the electron donor, reduced with dithionite, artificial cofactor) [van Wonderen 2008]; methyl viologen (artificial cofactor, zinc-reduced or dithionite-reduced) [Clarke 2008b]
Metals and ions in Escherichia coli: Ca2+ (the NrfA active site consists of a hexacoordinate high-spin heme with a lysine ligand on the proximal side and water/hydroxide or substrate on the distal side. There are four further highly conserved active site residues including a Q263 positioned near the heme iron for which the side chain, unusually, coordinates a conserved, essential calcium ion, overview. An important function of the unusual Q263-calcium ion pair is to increase substrate affinity through its role in supporting a network of hydrogen bonded water molecules stabilizing the active site heme distal ligand) [Clarke 2008a]; Fe3+ (active site heme Fe(III) iron, the NrfA active site consists of a hexacoordinate high-spin heme with a lysine ligand on the proximal side and water/hydroxide or substrate on the distal side. There are four further highly conserved active site residues including a Q263 positioned near the heme iron for which the side chain, unusually, coordinates a conserved, essential calcium ion, overview) [Clarke 2008a]; Fe2+ [van Wonderen 2008]; Ca2+ (active site calcium ion) [Clarke 2008b]
Activators (+) in Escherichia coli: Ca2+ [Burlat 2005]
Inhibitors (-) in Escherichia coli: azide (rapid and reversible. Tighter binding of azide when the active site is oxidized than when it is reduced) [Gwyer 2004a]; cyanide (two sites for cyanide binding and inhibition, higher affinity of cyanide for reduced versus oxidized forms of nitrite reductase) [Gwyer 2004a]; cyanide [Gwyer 2004b]; inhibition in the absence of Ca2+ is noted at potentials where heme 4 and/or 5 is reduced, this may implicate Ca2+ association with the propionate of heme 4 as being essential for maintaining steady-state activity from the fully reduced enzyme-substrate complex [Burlat 2005]; azide [Gwyer 2006]; Cyanate [Gwyer 2006]; sulfate, chloride and ammonium are ineffective inhibitors of cytochrome c nitrite reductase [Gwyer 2006]; nitrate [Gwyer 2006]; thiocyanate (effective inhibitor) [Gwyer 2006]; CN- (cyanide is a potent inhibitor of NrfA nitrite and hydroxylamine reductase activities) [van Wonderen 2008]; Zn2+ (EDTA protects NrfA from zinc inhibition, zinc inhibition kinetics in presence or absence of EDTA, overview) [Clarke 2008b]
KM in Escherichia coli: 0.00025 mM for nitrite [Burlat 2005]; 0.00025 mM for nitrite (at pH 7.0) [Gwyer 2006]; kinetics [Clarke 2008a]; 0.033 mM for nitrite (pH 7.0, 25°C, wild-type enzyme with methyl viologen as reductant) [Clarke 2008a]; 0.413 mM for nitrite (pH 7.0, 25°C, mutant Q263E with methyl viologen as reductant) [Clarke 2008a]; 0.012 mM for nitrite (pH 7.0, 20°C, reduction) [van Wonderen 2008]; 0.3 mM for NO radical (pH 7.0, 20°C, reduction) [van Wonderen 2008]; 60.4 mM for hydroxylamine (pH 7.0, 20°C, reduction) [van Wonderen 2008]; 0.046 mM for nitrite (wild-type, pH 7.0, temperature not specified in the publication) [Lockwood 2015]; 30 mM for hydroxylamine (wild-type, pH 7.0, temperature not specified in the publication) [Lockwood 2015]; 170 mM for hydroxylamine (mutant H264N, pH 7.0, temperature not specified in the publication) [Lockwood 2015]
kcat in Escherichia coli: 390 s-1 for nitric oxide (turnover rate in intact cell) [Poock 2002]; 700 s-1 for nitrite (pH 7.0, 20°C, reduction) [van Wonderen 2008]; 840 s-1 for NO radical (pH 7.0, 20°C, reduction) [van Wonderen 2008]; 1350 s-1 for nitrite (wild-type, pH 7.0, temperature not specified in the publication) [Lockwood 2015]; 3100 s-1 for hydroxylamine (mutant H264N, pH 7.0, temperature not specified in the publication) [Lockwood 2015]; 3160 s-1 for hydroxylamine (wild-type, pH 7.0, temperature not specified in the publication) [Lockwood 2015]
Specific activity in Escherichia coli: quantitation of steady-state NrfA reduction of NO radical, nitrite, and hydroxylamine [van Wonderen 2008]; 25 µmol/min/mg (nitrite reduction) [van Wonderen 2008]
Localisation in Escherichia coli: periplasm [Bamford 2002, Poock 2002, Clarke 2008b]; membrane [van Wonderen 2008]
Variants in Escherichia coli: Q263E (site-directed mutagenesis, the mutation leads to introduction of a negative charge into the vicinity of the active site heme, and the mutant shows reduced activity compared to the wild-type enzyme. The high spin state of the active site to be preserved, indicating that a water/hydroxide molecule is still coordinated to the heme in the resting state of the enzyme) [Clarke 2008a]; anaerobically grown Escherichia coli nrf mutants are more sensitive to NO radicals than the parent strain [van Wonderen 2008]; H264N (mutant is unable to catalyze nitrite reduction but able to reduce hydroxylamine. The mutant simultaneously binds nitrite and electrons at the catalytic heme) [Lockwood 2015]
Subunits in Escherichia coli: dimer [Gwyer 2004a]; homodimer [Burlat 2005]
pH optimum in Escherichia coli: 7 (assay at) [Clarke 2008a, van Wonderen 2008, Clarke 2008b]
pH range in Escherichia coli: pH dependence of NrfA at 4-25°C, overview [van Wonderen 2008]
Temperature optimum in Escherichia coli: 25 °C (assay at) [Clarke 2008a]; 20 °C (assay at) [van Wonderen 2008]
Temperature range in Escherichia coli: 4-25 °C (NrfA activity increases when the temperature is raised from 4°C to 25°C) [van Wonderen 2008]
Crystal structure in Escherichia coli: vapour diffusion method. Crystals belong to space group P2(1)2(1)2(1) with apparent cell parameters of a = 81.47 A, b = 90.84 and c = 294.87 A and contain four molecules of NrfA per asymmetric unit [Bamford 2002]; purified recombinant wild-type and mutant Q263E, 10 mg/ml protein, under aerobic conditions by the vapor diffusion hanging drop method using 20% v/v PEG 10000 in 100 mM Na-HEPES, pH 7.5, 20% ethylene glycol as cryoprotectant, X-ray diffraction structure determination and analysis at 1.74 A and 2.04 A resolution, respectively, molecular replacement [Clarke 2008a]; purified NrfA, hanging drop vapor diffusion method, five conditions that result in several different crystal packing motifs, e.g. 0.001 ml of protein solution containing 10 mg/ml of NrfA mixed with 0.001 ml of mother liquor containing 100 mM HEPES, pH 7.5, 20% PEG 10000 and incubated in hanging drop trays with a 1 ml well solution at 4°C, 5-14 days, other conditions, overview. X-ray diffraction structure determination and analysis at 1.7-2.5 A resolution [Clarke 2008b]; mutant H264N, to 2.15 A resolution. Homodimeric protein, the constellation of His/His and Lys-coordinated c-hemes is indistinguishable from those of the native enzyme [Lockwood 2015]
Cloning in Escherichia coli: gene nrfA, expression of wild-type and mutant enzymes in Escherichia coli strain JCB4083a [Clarke 2008a]; expression in Escherichia coli [Lockwood 2015]
Purification in Escherichia coli: recombinant wild-type and mutant enzymes from Escherichia coli strain JCB4083a by ammonium sulfate fractionation and anion exchange chromatography [Clarke 2008a]
Names used in Escherichia coli: NrfA [Bamford 2002, Burlat 2005, Clarke 2008a, van Wonderen 2008, Clarke 2008b, Lockwood 2015]; cytochrome c nitrite reductase [Gwyer 2004a, Gwyer 2004b, Burlat 2005, Gwyer 2006, Clarke 2008a, van Wonderen 2008, Clarke 2008b]; cytochrome c-552 [Lockwood 2015]

Protein in Thioalkalivibrio nitratireducens: studied in [Boyko 2006, Tikhonova 2006]; nir (Q5F2I3) (a haloalkaliphilic bacterium) [Tikhonova 2008]; nir (Q5F2I3) [Polyakov 2009, Trofimov 2010, Trofimov 2012]; nir (L0DSL2) [Trofimov 2015]
Natural substrates and products in Thioalkalivibrio nitratireducens: nitrite + acceptor -> NH3 + oxidized acceptor + H2O [Trofimov 2010]
Substrates and products in Thioalkalivibrio nitratireducens: hydroxylamine + ferrocytochrome c -> NH3 + ferricytochrome c + H2O [Boyko 2006]; nitrite + ferrocytochrome c -> NH3 + ferricytochrome c + H2O [Boyko 2006, Tikhonova 2006]; hydroxylamine + ferrocytochrome c => NH3 + ferricytochrome c + H2O (10 mM hydroxylamine) [Tikhonova 2006]; no reaction with chloride, bromate and nitrate [Tikhonova 2006]; the enzyme possesses also peroxidase activity [Tikhonova 2006]; sulfite + ? -> sulfide + ? [Tikhonova 2006]; nitrite + reduced methyl viologen -> NH3 + H2O + oxidized methyl viologen [Tikhonova 2008]; sulfite + reduced methyl viologen + H+ -> H2S + oxidized methyl viologen + H2O [Trofimov 2010]; nitrite + reduced methyl viologen -> NH3 + oxidized methyl viologen + H2O [Trofimov 2012]; sulfite + reduced methyl viologen -> H2S + oxidized methyl viologen + H2O [Trofimov 2012]
Cofactors in Thioalkalivibrio nitratireducens: heme (7.5 units heme per subunit) [Tikhonova 2006]; Ferredoxin ([4Fe-4S]-ferredoxin cofactor) [Tikhonova 2008]; methyl viologen (used as the electron donor, reduced with dithionite, artificial cofactor) [Tikhonova 2008]; heme (an octaheme cytochrome c nitrite reductase) [Trofimov 2010]
Metals and ions in Thioalkalivibrio nitratireducens: Iron (contains 16 Fe atoms) [Boyko 2006]; Ca2+ (1-3 mol per subunit) [Tikhonova 2006]; Fe (8-11 mol per subunit) [Tikhonova 2006]; Iron ([4Fe-4S]-ferredoxin cofactor) [Tikhonova 2008]
Inhibitors (-) in Thioalkalivibrio nitratireducens: azide [Tikhonova 2006]; cyanide (strong inhibitor) [Tikhonova 2006]; nitrate [Tikhonova 2006]; phosphate (weak inhibitor) [Tikhonova 2006]; sulfate (weak inhibitor) [Tikhonova 2006]; sulfite [Tikhonova 2006]; cyanide [Trofimov 2010]
Ki in Thioalkalivibrio nitratireducens: 0.01 mM for cyanide [Tikhonova 2006]; 60 mM for sulfite [Tikhonova 2006]
KM in Thioalkalivibrio nitratireducens: 16.4 mM for hydroxylamine (in 0.1 M K+-phosphate buffer, at pH 7.0 and 30°C) [Tikhonova 2006]; 16.7 mM for nitrite (in 0.1 M K+-phosphate buffer, at pH 7.0 and 30°C) [Tikhonova 2006]; 60 mM for sulfite (in 0.1 M K+-phosphate buffer, at pH 7.0 and 30°C) [Tikhonova 2006]
kcat in Thioalkalivibrio nitratireducens: 0.023 s-1 for sulfite (modified enzyme that contains an additional covalent bond between residues Tyr303 and Gln360, pH 7.0, 20°C) [Trofimov 2012]; 0.039 s-1 for sulfite (unmodified enzyme, pH 7.0, 20°C) [Trofimov 2012]; 1195 s-1 for nitrite (modified enzyme that contains an additional covalent bond between residues Tyr303 and Gln360, pH 7.0, 20°C) [Trofimov 2012]; 2860 s-1 for nitrite (unmodified enzyme, pH 7.0, 20°C) [Trofimov 2012]
Specific activity in Thioalkalivibrio nitratireducens: 4080 µmol/min/mg [Tikhonova 2006]; 150 µmol/min/mg (purified native enzyme) [Tikhonova 2008]
Localisation in Thioalkalivibrio nitratireducens: soluble [Tikhonova 2008]
Subunits in Thioalkalivibrio nitratireducens: hexamer (6 * 64000, calculated from sequence analysis and spectral properties) [Tikhonova 2006]; hexamer (determination of the oligomeric composition of NiR by small-angle X-ray scattering, overview) [Tikhonova 2008]
Molecular weight in Thioalkalivibrio nitratireducens: 64000 Da (6 * 64000, calculated from sequence analysis and spectral properties) [Tikhonova 2006]; 380000-390000 Da (gel filtration) [Tikhonova 2008]
pH optimum in Thioalkalivibrio nitratireducens: 7-10 [Tikhonova 2006]; 7 (assay at) [Tikhonova 2008]; 7 (the sulfite reductase activity of NiR has a maximum value at neutral pH) [Trofimov 2010]
pH range in Thioalkalivibrio nitratireducens: 7-9 (the sulfite reductase activity of NiR has a maximum value at neutral pH, the sulfite reductase activity of NiR decreases with increasing pH and is absent at pH 9.0, the activity measured at pH 7.8 is 20% of the activity measured at pH 7.0) [Trofimov 2010]
Temperature optimum in Thioalkalivibrio nitratireducens: 80 °C [Tikhonova 2006]; 30 °C (assay at) [Tikhonova 2008]
Thermal stability in Thioalkalivibrio nitratireducens: 30 °C (at an enzyme concentration of 2 mg/ml in potassium phosphate buffer pH 7.0 the enzyme is stable at 30°C for at least 24 h) [Tikhonova 2006]; 50 °C (incubation at 50°C results in 1.5fold increase of activity) [Tikhonova 2006]; 70 °C (at 70°C the enzyme looses 50% of its activity in about 3 h) [Tikhonova 2006]; 80 °C (at 80°C activity decreases by 50% in 10min) [Tikhonova 2006]; 50-70 °C (at least 50 h, purified enzyme, stable) [Tikhonova 2008]; 80 °C (the half-life is 2.2 h, enzyme inactivation is described by a two-step scheme, about 20% residual activity of after 25 h) [Tikhonova 2008]; 86 °C (melting of the TvNiR molecule is an irreversible highly cooperative process with the transition temperature of 86°C and the transition enthalpy of about J/mol of hexamer) [Tikhonova 2008]
Storage in Thioalkalivibrio nitratireducens: 30°C, potassium phosphate buffer at pH 7.0, 24 h, no loss of activity [Tikhonova 2006]
Crystal structure in Thioalkalivibrio nitratireducens: hanging drop vapour diffusion method [Boyko 2006]; apoenzyme and its complexes with the substrate nitrite and the inhibitor azide. The subunit of NiR consists of the N-terminal domain which has an unique fold and contains three hemes and the catalytic C-terminal domain which hosts the remaining five hemes. The complete set of eight hemes forms a spatial pattern characteristic of other multiheme proteins, including structurally characterized octaheme cytochromes. The catalytic machinery comprises the lysine residue at the proximal position of the catalytic heme, the catalytic triad of tyrosine, histidine, and arginine at the distal side, channels for the substrate and product transport with a characteristic gradient of electrostatic potential, and, two conserved Ca2+-binding sites. In addition, the enzyme has a covalent bond between the catalytic tyrosine and the adjacent cysteine and an unusual topography of the product channels that open into the void interior space of the protein hexamer [Polyakov 2009]; alone or in complex with nitrite and cyanide, hanging drop vapor diffusion method, using 0.2 M trisodium citrate dihydrate, 0.1 M Tris-HCl pH 8.5 and 30% (v/v) PEG 400 [Trofimov 2010]; modified form of the enzyme that contains an additional covalent bond between residues Tyr303 and Gln360 in complex with phosphate to 1.45 A resolution, and with sulfite to 1.8 A resolution, structure of unmodified enzyme in complex with nitrite to 1.83 A resolution. Structure reveal the presence of a covalent bond between the CE2 atom of the catalytic Tyr303 and the S atom of Cys305, which might be responsible for the higher nitrite reductase activity. The formation of the second covalent bond by Tyr303 leads to a decrease in both the nitrite and sulfite reductase activities of the enzyme. Tyr303 is located at the exit from the putative proton-transport channel to the active site [Trofimov 2012]; diffraction data sets with increasing absorbed doses. The structures reveal gradual changes associated with the reduction of the catalytic hemes by X-rays. The conversion of the nitrite ions bound in the active sites to NO species is observed, which is the beginning of the catalytic reaction. For the free form, an increase in the distance between the oxygen ligand bound to the catalytic heme and the iron ion of the heme takes place. In the sulfite complex no enzymatic reaction is detected [Trofimov 2015]
Purification in Thioalkalivibrio nitratireducens: non-denaturing preparative polyacrylamide gel electrophoresis [Tikhonova 2006]; native enzyme 57.7fold by anion exchange chromatography and gel filtration [Tikhonova 2008]
Names used in Thioalkalivibrio nitratireducens: cytochrome c nitrite reductase [Boyko 2006, Tikhonova 2006, Tikhonova 2008, Trofimov 2010]; TvNiR [Boyko 2006, Tikhonova 2006]; ccNiR [Tikhonova 2006]; multihaem c NiR [Tikhonova 2006]; NiR [Tikhonova 2008, Trofimov 2010, Trofimov 2015]; octahaem cytochrome c nitrite reductase [Trofimov 2010]; cytochrome c-552 [Trofimov 2015]

Protein in Wolinella succinogenes: studied in [Liu 1988, Einsle 2002a, Schumacher 1994, Einsle 2002b]; nrfA (Q9S1E5) [Einsle 2000, Lukat 2008, Bykov 2011, Kern 2011, Bykov 2012, Lockwood 2015, Bykov 2014]
Natural substrates and products in Wolinella succinogenes: the enzyme catalyzes the last step in the metabolic pathway of nitrate dissimilation [Einsle 2002a]; ccNiR also reduces sulfite to sulfide linking the biogeochemical cycles of nitrogen and of sulfur [Lukat 2008]; nitrite + ferrocytochrome c + H+ -> NH3 + H2O + ferricytochrome c (ccNiR catalyzes the six-electron reduction of nitrite to ammonia as the final step in the dissimilatory pathway of nitrate ammonification) [Lukat 2008]; sulfite + 6 ferrocytochrome c + 6 H+ -> H2S + 3 H2O + 6 ferricytochrome c [Lukat 2008]; nitrite + ferrocytochrome c + H+ -> NH3 + H2O + ferricytochrome c [Bykov 2011]
Substrates and products in Wolinella succinogenes: nitrite + 6 ferrocytochrome c + 7 H+ -> NH3 + 2 H2O + 6 ferricytochrome c (mechanism) [Einsle 2002b]; nitrite + ferrocytochrome c + H+ -> NH3 + H2O + ferricytochrome c (nitrite is the preferred substrate. ccNiR is encoded by gene nrfA performing nitrite reduction with formate. Sulfite and nitrite both provide a pair of electrons to form the coordinative bond to the Fe(III) active site of the enzyme) [Lukat 2008]; sulfite + 6 ferrocytochrome c + 6 H+ -> H2S + 3 H2O + 6 ferricytochrome c (sulfite and nitrite both provide a pair of electrons to form the coordinative bond to the Fe(III) active site of the enzyme, and the oxygen atoms of sulfite are found to interact with the three active site protein residues conserved within the enzyme family, binding mode of sulfite to the catalytic heme center of ccNiR, overview) [Lukat 2008]; simulation of the kinetics of the reduction process reveals that the complex recharging process can be accomplished in two possible ways: either through two consecutive proton-coupled electron transfers or in the form of three consecutive elementary steps involving reduction, proton-coupled electron transfers and protonation. Recharging through two proton-coupled electron transfers is a means of overcoming the predicted deep energetic minimum that is calculated to occur at the stage of the Fe(II)-NO radical intermediate. The radical transfer role for the active-site Tyr218, cannot be confirmed. The highly conserved calcium located in the direct proximity of the active site plays an important role in the substrate conversion through the facilitation of the proton transfer steps [Bykov 2012]; hydroxylamine + reduced benzyl viologen -> ? + oxidized benzyl viologen [Lockwood 2015]; nitrite + reduced methyl viologen -> NH3 + H2O + oxidized methyl viologen [Lockwood 2015]; the first event in the second halfcycle is the reduction of the HNO intermediate, which is accomplished by two proton-coupled electron transfer reactions. Two isomeric radical intermediates, HNOH radial and H2NO radical, are formed. Both intermediates are readily transformed into hydroxylamine, most likely through intramolecular proton transfer from either Arg114 or His277. An extra proton must enter the active site of the enzyme to initiate heterolytic cleavage of the N-O bond. As a result of N-O bond cleavage, the H2N+ intermediate is formed. It picks up an electron, forming H2N+ radical, which in turn reacts with Tyr218. The intramolecular reaction with Tyr218 in the final step of the nitrite reduction process leads directly to the final product, ammonia. Dissociation of the final product proceeds concomitantly with a change in spin state [Bykov 2014]
Cofactors in Wolinella succinogenes: heme c [Liu 1988, Schumacher 1994]; heme c (pentaheme c-type cytochrome) [Einsle 2000]; heme (pentaheme cytochrome c nitrite reductase) [Lukat 2008]; heme (a multiheme enzyme) [Bykov 2011]
Metals and ions in Wolinella succinogenes: Ca2+ (essential constituent discovered in the x-ray structure) [Einsle 2000]; Iron (pentaheme cytochrome c nitrite reductase) [Lukat 2008]; Calcium (the highly conserved calcium located in the direct proximity of the active site plays an important role in the substrate conversion through the facilitation of the proton transfer steps) [Bykov 2012]
Inhibitors (-) in Wolinella succinogenes: azide [Einsle 2000]; sulfate [Einsle 2000]
KM in Wolinella succinogenes: 0.08 mM for nitrite (wild-type, pH 7.0, temperature not specified in the publication) [Lockwood 2015]; 2.01 mM for hydroxylamine (wild-type, pH 7.0, temperature not specified in the publication) [Lockwood 2015]; 2.03 mM for hydroxylamine (mutant H264N, pH 7.0, temperature not specified in the publication) [Lockwood 2015]
kcat in Wolinella succinogenes: 197 s-1 for hydroxylamine (mutant H264N, pH 7.0, temperature not specified in the publication) [Lockwood 2015]; 215 s-1 for hydroxylamine (wild-type, pH 7.0, temperature not specified in the publication) [Lockwood 2015]; 758 s-1 for nitrite (wild-type, pH 7.0, temperature not specified in the publication) [Lockwood 2015]
Specific activity in Wolinella succinogenes: 708 µmol/min/mg (nitrite) [Liu 1988]; 810 µmol/min/mg (nitrite, oligomeric form) [Schumacher 1994]; 850 µmol/min/mg (nitrite, monomeric form) [Schumacher 1994]
Function in Wolinella succinogenes: physiological function (periplasmic multiheme c-type cytochromes cytochrome c peroxidase and cytochrome c nitrite reductase NrfA mediate resistance to hydrogen peroxide. NrfA and a cytoplasmic flavodiiron protein Fdp are key components of nitric oxide detoxification. In addition, NrfA mediates resistance to hydroxylamine stress) [Kern 2011]
Localisation in Wolinella succinogenes: membrane [Einsle 2002a]; periplasm (in the perplasm NrfA forms a stable, membrane-associated complex with its electron donor NrfH) [Einsle 2002b]
Variants in Wolinella succinogenes: Y218F (active site mutant, that shows almost complete loss of nitrite reductase activity, while sulfite reduction remains unaffected) [Lukat 2008]; H277N (mutant is unable to catalyze nitrite reduction but able to reduce hydroxylamine. The mutant simultaneously binds nitrite and electrons at the catalytic heme) [Lockwood 2015]
Subunits in Wolinella succinogenes: dimer (crystallization data) [Einsle 2000]; monomer (1 * 55000, SDS-PAGE) [Schumacher 1994]; oligomer (4 * 55000 + 1 * 22000, gel filtration) [Schumacher 1994]; oligomer (ccNiR 's threedimensional structure shows the characteristically close packing of heme cofactors into parallel and perpendicular motifs) [Lukat 2008]
Molecular weight in Wolinella succinogenes: 63000 Da [Liu 1988]; 22000 Da (4 * 55000 + 1 * 22000, gel filtration) [Schumacher 1994]; 55000 Da (SDS-PAGE) [Schumacher 1994]; 245000 Da (oligomeric form, gel filtration) [Schumacher 1994]
Crystal structure in Wolinella succinogenes: sitting drop vapour diffusion using ammonium sulfate as precipitant. Crystal growth of the NrfHA complex is strongly dependent on the presence of detergent, presumably because of the need to shield the hydrophobic transmembrane helix of NrfH from the solvent. The crystals grown belong to space group I422 [Einsle 2002a]; Triton X-114 significant improvement in crystal size and quality [Einsle 2002a]; enzyme in complex with nitrite [Einsle 2002b]; ccNIR as apoenzyme or with bound sulfite or nitrite to the catalytic heme center, X-ray diffraction structure determination and analysis at 1.30-1.75 A resolution [Lukat 2008]
Cloning in Wolinella succinogenes: expression in Escherichia coli [Lockwood 2015]
Names used in Wolinella succinogenes: cytochrome c nitrite reductase complex [Einsle 2002a]; NrfHA [Einsle 2002a]; cytochrome c nitrite reductase [Einsle 2002b, Lukat 2008, Bykov 2011]; ccNiR [Lukat 2008, Bykov 2011]; NrfA [Kern 2011, Lockwood 2015]; WS0969 (locus name) [Bykov 2012]; cytochrome c-552 [Lockwood 2015]

References:
[Liu 1988] Liu, M.C.; Bakel, B.W.; Liu, M.Y.; Dao, T.N. Purification of Vibrio fischeri nitrite reductase and its characterization as a hexaheme c-type cytochrome (1988), Arch. Biochem. Biophys., 262, 259-265.
[Einsle 2000] Einsle, O.; Stach, P.; Messerschmidt, A.; Simon, J.; Kroger, A.; Huber, R.; Kroneck, P.M.H. Cytochrome c nitrite reductase from Wolinella succinogenes structure at 1.6.ANG. resolution, inhibitor binding, and heme-packing motifs (2000), J. Biol. Chem., 275, 39608-39616.
[Einsle 2002a] Einsle, O.; Stach, P.; Messerschmidt, A.; Klimmek, O.; Simon, J.; Kroger, A.; Kroneck, P.M. Crystallization and preliminary X-ray analysis of the membrane-bound cytochrome c nitrite reductase complex (NrfHA) from Wolinella succinogenes (2002), Acta Crystallogr. Sect. D, 58, 341-342.
[Schumacher 1994] Schumacher, W.; Hole, U.; Kroneck, P.M. Ammonia-forming cytochrome c nitrite reductase from Sulfurospirillum deleyianum is a tetraheme protein: new aspects of the molecular composition and spectroscopic properties (1994), Biochem. Biophys. Res. Commun., 205, 911-916.
[Bamford 2002] Bamford, V.A.; Angove, H.C.; Seward, H.E.; Thomson, A.J.; Cole, J.A.; Butt, J.N.; Hemmings, A.M.; Richardson, D.J. Structure and spectroscopy of the periplasmic cytochrome c nitrite reductase from Escherichia coli (2002), Biochemistry, 41, 2921-2931.
[Gwyer 2004a] Gwyer, J.D.; Richardson, D.J.; Butt, J.N. Resolving complexity in the interactions of redox enzymes and their inhibitors: contrasting mechanisms for the inhibition of a cytochrome c nitrite reductase revealed by protein film voltammetry (2004), Biochemistry, 43, 15086-15094.
[Gwyer 2004b] Gwyer, J.D.; Angove, H.C.; Richardson, D.J.; Butt, J.N. Redox-triggered events in cytochrome c nitrite reductase (2004), Bioelectrochemistry, 63, 43-47.
[Einsle 2002b] Einsle, O.; Messerschmidt, A.; Huber, R.; Kroneck, P.M.; Neese, F. Mechanism of the six-electron reduction of nitrite to ammonia by cytochrome c nitrite reductase (2002), J. Am. Chem. Soc., 124, 11737-11745.
[Poock 2002] Poock, S.R.; Leach, E.R.; Moir, J.W.; Cole, J.A.; Richardson, D.J. Respiratory detoxification of nitric oxide by the cytochrome c nitrite reductase of Escherichia coli (2002), J. Biol. Chem., 277, 23664-23669.
[Boyko 2006] Boyko, K.M.; Polyakov, K.M.; Tikhonova, T.V.; Slutsky, A.; Antipov, A.N.; Zvyagilskaya, R.A.; Bourenkov, G.P.; Popov, A.N.; Lamzin, V.S.; Popov, V.O. Crystallization and preliminary X-ray analysis of cytochrome c nitrite reductase from Thioalkalivibrio nitratireducens (2006), Acta Crystallogr. Sect. F, 62, 215-217.
[Burlat 2005] Burlat, B.; Gwyer, J.D.; Poock, S.; Clarke, T.; Cole, J.A.; Hemmings, A.M.; Cheesman, M.R.; Butt, J.N.; Richardson, D.J. Cytochrome c nitrite reductase: from structural to physicochemical analysis (2005), Biochem. Soc. Trans., 33, 137-140.
[Gwyer 2006] Gwyer, J.D.; Richardson, D.J.; Butt, J.N. Inhibiting Escherichia coli cytochrome c nitrite reductase: voltammetry reveals an enzyme equipped for action despite the chemical challenges it may face in vivo (2006), Biochem. Soc. Trans., 34, 133-135.
[Tikhonova 2006] Tikhonova, T.V.; Slutsky, A.; Antipov, A.N.; Boyko, K.M.; Polyakov, K.M.; Sorokin, D.Y.; Zvyagilskaya, R.A.; Popov, V.O. Molecular and catalytic properties of a novel cytochrome c nitrite reductase from nitrate-reducing haloalkaliphilic sulfur-oxidizing bacterium Thioalkalivibrio nitratireducens (2006), Biochim. Biophys. Acta, 1764, 715-723.
[Tikhonova 2008] Tikhonova, T.V.; Slutskaya, E.S.; Filimonenkov, A.A.; Boyko, K.M.; Kleimenov, S.Y.; Konarev, P.V.; Polyakov, K.M.; Svergun, D.I.; Trofimov, A.A.; Khomenkov, V.G.; Zvyagilskaya, R.A.; Popov, V.O. Isolation and oligomeric composition of cytochrome c nitrite reductase from the haloalkaliphilic bacterium Thioalkalivibrio nitratireducens (2008), Biochemistry (Moscow), 73, 164-170.
[Lukat 2008] Lukat, P.; Rudolf, M.; Stach, P.; Messerschmidt, A.; Kroneck, P.M.; Simon, J.; Einsle, O. Binding and reduction of sulfite by cytochrome c nitrite reductase (2008), Biochemistry, 47, 2080-2086.
[Clarke 2008a] Clarke, T.A.; Kemp, G.L.; Van Wonderen, J.H.; Doyle, R.M.; Cole, J.A.; Tovell, N.; Cheesman, M.R.; Butt, J.N.; Richardson, D.J.; Hemmings, A.M. Role of a conserved glutamine residue in tuning the catalytic activity of Escherichia coli cytochrome c nitrite reductase (2008), Biochemistry, 47, 3789-3799.
[van Wonderen 2008] van Wonderen, J.H.; Burlat, B.; Richardson, D.J.; Cheesman, M.R.; Butt, J.N. The nitric oxide reductase activity of cytochrome c nitrite reductase from Escherichia coli (2008), J. Biol. Chem., 283, 9587-9594.
[Polyakov 2009] Polyakov, K.M.; Boyko, K.M.; Tikhonova, T.V.; Slutsky, A.; Antipov, A.N.; Zvyagilskaya, R.A.; Popov, A.N.; Bourenkov, G.P.; Lamzin, V.S.; Popov, V.O. High-resolution structural analysis of a novel octaheme cytochrome c nitrite reductase from the haloalkaliphilic bacterium Thioalkalivibrio nitratireducens (2009), J. Mol. Biol., 389, 846-862.
[Clarke 2008b] Clarke, T.A.; Mills, P.C.; Poock, S.R.; Butt, J.N.; Cheesman, M.R.; Cole, J.A.; Hinton, J.C.; Hemmings, A.M.; Kemp, G.; Soederberg, C.A.; Spiro, S.; Van Wonderen, J.; Richardson, D.J. Escherichia coli cytochrome c nitrite reductase NrfA (2008), Methods Enzymol., 437, 63-77.
[Trofimov 2010] Trofimov, A.A.; Polyakov, K.M.; Boyko, K.M.; Tikhonova, T.V.; Safonova, T.N.; Tikhonov, A.V.; Popov, A.N.; Popov, V.O. Structures of complexes of octahaem cytochrome c nitrite reductase from Thioalkalivibrio nitratireducens with sulfite and cyanide (2010), Acta Crystallogr. Sect. D, 66, 1043-1047.
[Bykov 2011] Bykov, D.; Neese, F. Substrate binding and activation in the active site of cytochrome c nitrite reductase: a density functional study (2011), J. Biol. Inorg. Chem., 16, 417-430.
[Trofimov 2012] Trofimov, A.A.; Polyakov, K.M.; Tikhonova, T.V.; Tikhonov, A.V.; Safonova, T.N.; Boyko, K.M.; Dorovatovskii, P.V.; Popov, V.O. Covalent modifications of the catalytic tyrosine in octahaem cytochrome c nitrite reductase and their effect on the enzyme activity (2012), Acta Crystallogr. Sect. D, 68, 144-153.
[Kern 2011] Kern, M.; Volz, J.; Simon, J. The oxidative and nitrosative stress defence network of Wolinella succinogenes: cytochrome c nitrite reductase mediates the stress response to nitrite, nitric oxide, hydroxylamine and hydrogen peroxide (2011), Environ. Microbiol., 13, 2478-2494.
[Bykov 2012] Bykov, D.; Neese, F. Reductive activation of the heme iron-nitrosyl intermediate in the reaction mechanism of cytochrome c nitrite reductase: a theoretical study (2012), J. Biol. Inorg. Chem., 17, 741-760.
[Trofimov 2015] Trofimov, A.A.; Polyakov, K.M.; Lazarenko, V.A.; Popov, A.N.; Tikhonova, T.V.; Tikhonov, A.V.; Popov, V.O. Structural study of the X-ray-induced enzymatic reaction of octahaem cytochrome C nitrite reductase (2015), Acta Crystallogr. Sect. D, 71, 1087-1094 .
[Lockwood 2015] Lockwood, C.W.; Burlat, B.; Cheesman, M.R.; Kern, M.; Simon, J.; Clarke, T.A.; Richardson, D.J.; Butt, J.N. Resolution of key roles for the distal pocket histidine in cytochrome C nitrite reductases (2015), J. Am. Chem. Soc., 137, 3059-3068 .
[Bykov 2014] Bykov, D.; Plog, M.; Neese, F. Heme-bound nitroxyl, hydroxylamine, and ammonia ligands as intermediates in the reaction cycle of cytochrome c nitrite reductase a theoretical study (2014), J. Biol. Inorg. Chem., 19, 97-112 .